MNXR160079: Very long O-antigen consisting of 100 repeat units group O:63 to lipopolysaccharide ligase

Reaction: Periplasmic lipopolysaccharide group O:63 with a very long O antigen polysaccharide (MNXM1092186) + undecaprenyl diphosphate (MNXM1364680) = Periplasmic O antigen group O:63 polysaccharide with a very long chain length (100 repeat units) (MNXM1092394) + Core oligosaccharide lipid A (MNXM47647)
Not balanced or not checked.

The same reaction in each source database:
- BiGG OA63LVL (Very long O-antigen consisting of 100 repeat units group O:63 to lipopolysaccharide ligase): H+ + Undecaprenyl diphosphate + Periplasmic lipopolysaccharide group O:63 with a very long O antigen polysaccharide = Core oligosaccharide lipid A + Periplasmic O antigen group O:63 polysaccharide with a very long chain length (100 repeat units)
